An enzyme

[Reaction]
S-adenosyl-L-methionine + L-methionine = S-adenosyl-L-homocysteine + S-methyl-L-methionine

[Reactions in KEGG]
S-Adenosyl-L-methionine + L-Selenomethionine <=> S-Adenosyl-L-homocysteine + Se-Methylselenomethionine (R04772)
S-Adenosyl-L-methionine + L-Methionine <=> S-Adenosyl-L-homocysteine + S-Methyl-L-methionine (R00649)

[Substrates]
S-adenosyl-L-methionine; L-methionine

[Products]
S-adenosyl-L-homocysteine; S-methyl-L-methionine

[Pathways]
Selenocompound metabolism (map00450)
Sulfur metabolism (map00920)
Metabolic pathways (map01100)
Microbial metabolism in diverse environments (map01120)

Name of this enzyme: methionine S-methyltransferase
EC 2.1.1.12
Class: Transferases > Transferring one-carbon groups > Methyltransferases
Systematic name: S-adenosyl-L-methionine:L-methionine S-methyltransferase
Also called: S-adenosyl methionine:methionine methyl transferase; methionine methyltransferase; S-adenosylmethionine transmethylase; S-adenosylmethionine-methionine methyltransferase

[Comment]
Requires Zn2+ or Mn2+

[Orthologs]
methionine S-methyltransferase (K08247): Arabidopsis MMT
methionine S-methyltransferase (mmtN, K28064)

[History]
EC 2.1.1.12 created 1972

[References]
Karr D et al. S-adenosyl methionine: methionine methyl transferase from wheat germ. Arch Biochem Biophys 121:732-8 (1967) PMID:6078098
